# Isatidine
KEGG compound C10333
Also called: Retrorsine N-oxide

Properties:
Formula: C18H25NO7
Exact mass: 367.1631
Mol weight: 367.39

Cross-references:
CAS: 15503-86-3
PubChem: 12519
ChEBI: 5977
KNApSAcK: C00002094
J-GLOBAL: J16.037G
